FMN biosynthesis in Aspergillus nidulans (strain FGSC A4 / ATCC 38163 / CBS 112.46 / NRRL 194 / M139) (Emericella nidulans)

Class: Cofactor biosynthesis

Sub-pathway: FMN from riboflavin (ATP route)
Step 1 of 1: Riboflavin kinase, gene fmn1, UniProt Q5AW61, EC 2.7.1.26
  riboflavin + ATP = FMN + ADP + H(+) [RHEA:14357]
  Cofactors: Zn(2+), Mg(2+)
